Organism: Mus musculus
EC: 2.3.1.22
Specific function: Catalyzes the formation of diacylglycerol from 2-monoacylglycerol and fatty acyl-CoA. Probably not involved in absorption of dietary fat in the small intestine.
Domains: DAGAT (PF03982)

Pathways
Glycerolipid metabolism (map00561); triacylglycerol biosynthesis

Associated metabolites
Diacylglycerol

Gene Ontology
Biological process: glycerol metabolic process; diacylglycerol biosynthetic process; triglyceride biosynthetic process; lipid metabolic process
Cellular component: endoplasmic reticulum membrane; endoplasmic reticulum; membrane; integral to membrane
Molecular function: 2-acylglycerol O-acyltransferase activity; diacylglycerol O-acyltransferase activity; O-acyltransferase activity

References
PMID 15489334, PMID 16141072, PMID 12621063, PMID 11481335, PMID 16106050, PMID 21183079, PMID 19468303, PMID 12077311

Protein: 2-acylglycerol O-acyltransferase 1 (gene MOGAT1, UniProt Q91ZV4, HMDBP12097); also called Acyl-CoA:monoacylglycerol acyltransferase 1, Diacylglycerol acyltransferase 2-like protein 1, Monoacylglycerol O-acyltransferase 1, MGAT1